Pathway figure: Non-redox cycling mechanisms of oxidative stress induced by PM metals
Paper: Non-redox cycling mechanisms of oxidative stress induced by PM metals. James M. Samet, et al. Free Radic Biol Med. ;151:26-37. PMC7803379, F1
Text mining of the figure suggests these Homo sapiens genes: GAPDH, PRX, KEAP1, EGFR

Caption: Non-cycling mechanisms of oxidative stress induced by metals in ambient air particulate matter. Redox inert PM metal ions of Pb, Cr, Cd, Zn and As, as well as those of some redox active metals like V and Hg, can interact with cysteinyl thiols in glutathione (GSH) and regulatory proteins. Direct or H2O2-mediated inhibition of glyceraldehyde-3-phosphate dehydrogenase (GAPDH) increases levels of reduced nicotinamide adenine dinucleotide phosphate (NADPH) through the pentose phosphate pathway (PPP), while inhibition of protein tyrosine phosphatases (PTP) allows unopposed basal kinase activity in the epidermal growth factor receptor (EGFR) and downstream signaling through mitogen activating kinase (MAPK), nuclear factor kappa B (NFkB) and phosphatidyl-inositol-3 kinase (PI3K/Akt), leading to downstream signaling, inflammatory gene expression and activation of NADPH oxidase (NOX), a source of H2O2. Metal effects on mitochondrial proteins impairs electron flow, increasing the production of superoxide anion (O2.−) which is dismutated to H2O2 by superoxide dismutase (SOD). Dysregulation of Ca2+ transport increases its levels in the mitochondria and the cytosol, promoting the opening of the membrane permeability transition pore (MPTP) and the activation of NOX by kinases such as protein kinase C (PKC). Oxidative effects are potentiated by direct metal interaction with thiol-containing antioxidant enzymes glutathione reductase (GR), thioredoxin (Trx) and Trx-system proteins thioredoxin reductase (TrxR) and peroxiredoxin (Prx). Evidence is mounting for a pro-oxidant role of Prx in mediating intracellular reactions of H2O2. Binding to the metal sensing module in Keap1 leads to the activation of nuclear erythroid factor 2 kinase, hemeoxygenase-1 expression and adaptation. Metal-induced activation of B-cell lymphoma 2 (Bcl-2) can lead to apoptosis through the activation of the mitochondrial apoptosis-induced channel (MAC). Activating processes are depicted by blue arrows, inhibitory effects are shown in red arrows.
